Pathway figure: Signaling pathway of liver fibrogenisisThe injured liver produces various cell factors, which can activate transforming growth factor beta (TGFB) and platelet-derived growth factor beta (PDGFB), and bone morphogenetic protein (BMP)
Paper: Current status and future prospects of mesenchymal stem cell therapy for liver fibrosis . Yang Guo, et al. J Zhejiang Univ Sci B. 2016 Nov;17(11):831-841. PMC5120225, F2
Automatic matches of the figure's words to Homo sapiens gene names (unchecked): PDGFB, SMAD2, SMAD3

Caption: Signaling pathway of liver fibrogenisisThe injured liver produces various cell factors, which can activate transforming growth factor beta (TGF-β) and platelet-derived growth factor beta (PDGF-β), and bone morphogenetic protein (BMP). Through the TGF-β signaling pathway, Smad2/3 are phosphorylated and activate downstream molecules such as extracellular matrix (ECM) genes, resulting in the deposition of collagen. Hepatic stellate cells (HSCs) are greatly increased through the PDGF-β pathway and they induce the secretion of collagens and tissue inhibitors of metalloproteinases (TIMPs). Thus, the degradation of collagens decreases and the secretion increases, leading to the deposition of collagens, which results in worsened liver disease. α-SMA: alpha smooth muscle actin
